CDP-diacylglycerol biosynthesis I

Organism: Mus musculus
Source: MouseCyc (gene list; steps from MetaCyc)

Reaction steps:
1. glycerone phosphate + NAD(P)H + H+ => sn-glycerol 3-phosphate + NAD(P)+ (EC 1.1.1.94; GLYC3PDEHYDROGBIOSYN-RXN)
2. an acyl-CoA + sn-glycerol 3-phosphate => a 2-lysophosphatidate + coenzyme A (EC 2.3.1.15; RXN-1381)
3. an acyl-CoA + a 2-lysophosphatidate => a phosphatidate + coenzyme A (EC 2.3.1.51; RXN-1623)
4. CTP + a phosphatidate + H+ => a CDP-diacylglycerol + diphosphate (EC 2.7.7.41; CDPDIGLYSYN-RXN)

Genes (13): Cds2, Cds1, Lpcat4, Agpat2, Gpat4, Agpat5, Agpat3, Agpat4, Agpat1, Gpat3, Lclat1, Gpam, Gpat2

Identifier: PWY-5667
Synonyms: CDP-diacylglycerol biosynthesis
Pathway class: CDP-diacylglycerol Biosynthesis
Part of: superpathway of phospholipid biosynthesis II (plants); superpathway of phospholipid biosynthesis III (E. coli); phosphatidylglycerol biosynthesis II (non-plastidic)
Linked pathways: glycerone phosphate -> glycolysis I (from glucose 6-phosphate); a CDP-diacylglycerol -> cardiolipin biosynthesis I -> phosphatidylserine and phosphatidylethanolamine biosynthesis I
Expected taxonomic range: Eukaryota; Bacteria
References: PMID 6997313

Summary (from the reference record of this pathway):
General Background

Phospholipids are important membrane components. Most of the phospholipids belong to the category of phosphoglycerides. The simplest phosphoglycerides, which are known as phosphatidates, are composed of a glycerol molecule attached to two fatty acids and one phosphate group. The carboxyl group of each fatty acid is esterified to the hydroxyl groups on carbon-1 and carbon-2 of the glycerol molecule, while the phosphate group is attached to carbon-3 by an ester link. Phosphatidates are precursors for many phosphoglycerides found in animals, plants and yeast, including a phosphatidylinositol, an L-1-phosphatidylserine, an L-1-phosphatidylethanolamine, and a cardiolipin.

As part of the synthesis of phosphoglycerides, either the phosphatidate or the modifying compound need to be activated by CTP. In some cases, the modifying compound is activated, as in the case of choline and ethanolamine, which form CDP-choline and CDP-ethanolamine, respectively. However, in the case of other compounds, such as L-serine and myo-inositol, the phosphatidate is activated first, forming a CDP-diacylglycerol, which then reacts with the modifying compound to form the phosphoglyceride.

About This Pathway

This pathway describes the biosynthesis of a CDP-diacylglycerol in eukaryotes and some Gram-negative bacteria (primarily the Gammaproteobacteria). In this pathway the production of the intermediate a 1-acyl-sn-glycerol 3-phosphate is catalyzed by the membrane-bound enzyme glycerol-3-phosphate acyltransferase. The bacterial enzyme, encoded by plsB, can utilize either an acyl-[acyl-carrier protein] or a long-chain acyl-CoA thioesters as the acyl donors, while the eukaryotic enzymes can only accept the acyl-CoA thiesters.

The addition of the second acyl moiety is catalyzed by 1-acylglycerol-3-phosphate O-acyltransferase. The bacterial enzyme, which is universally expressed in all bacteria, is encoded by plsC. As in the case of PlsB, the bacterial enzyme can utilize either a fatty acyl-[acp] or an acyl-CoA thioester as the acyl donor, while the eukaryotic enzyme can only accept acyl-CoA thioesters.

A pathway that describes the usage of fatty acyl-[acp] donors can be found at CDP-diacylglycerol biosynthesis II. It should be noted that most bacteria utilize a different route for the synthesis of a 1-acyl-sn-glycerol 3-phosphate, as described in CDP-diacylglycerol biosynthesis III.

More information can be found in superpathway of phospholipid biosynthesis II (plants).
